MNXR156096: 3 hydroxyacyl CoA dehydratase 3 hydroxyphenylbutyryl CoA

Reaction: 3 Hydroxyphenylbutanoyl CoA = 4 Phenyl but 2 enoyl CoA + H2O
Not balanced or not checked.
Compounds:
- 3 Hydroxyphenylbutanoyl CoA (MNXM1091825; biggM:3hpbcoa)
- 4 Phenyl but 2 enoyl CoA (MNXM1093698; biggM:pb2coa)
- H2O (WATER; mnx:WATER), H2O, charge 0, SMILES [H]O[H]

The same reaction in each source database:
- BiGG ECOAH22 (3 hydroxyacyl CoA dehydratase 3 hydroxyphenylbutyryl CoA): 3 Hydroxyphenylbutanoyl CoA = H2O H2O + 4 Phenyl but 2 enoyl CoA
